Category: 12q14 microdeletion syndrome
Organism: Homo sapiens
Source: DisGeNet, disease

Members (2):
1. HMGA2, LEMD3